Regulated entity: UCP1
Type: protein
Organism: Homo sapiens
Identifier: P25874
Protein name: Mitochondrial brown fat uncoupling protein 1

Curated causal relations that act on it:
BMP7 (Bone morphogenetic protein 7) up-regulates UCP1 by transcriptional regulation (indirect).
  Evidence (PMID 18719589; Homo sapiens): Bmp7 activates a full program of brown adipogenesis including induction of early regulators of brown fat fate prdm16 (pr-domain-containing 16; ref. 4) and pgc-1alpha (peroxisome proliferator-activated receptor-gamma (ppargamma) coactivator-1alpha; ref. 5), increased expression of the brown-fat-defining marker uncoupling protein 1 (ucp1) and adipogenic transcription factors ppargamma and ccaat/enhancer-binding proteins (c/ebps), and induction of mitochondrial biogenesis via p38 mitogen-activated protein (map) kinase-(also known as mapk14) and pgc-1-dependent pathways

BMP7 (Bone morphogenetic protein 7) increases the expression of UCP1 by transcriptional regulation (indirect).
  Evidence (PMID 18719589; Homo sapiens): Bmp7 activates a full program of brown adipogenesis including induction of early regulators of brown fat fate prdm16 (pr-domain-containing 16;ref. 4) and pgc-1alpha (peroxisome proliferator-activated receptor-gamma (ppargamma) coactivator-1alpha;ref. 5), increased expression of the brown-fat-defining marker uncoupling protein 1 (ucp1) and adipogenic transcription factors ppargamma and ccaat/enhancer-binding proteins (c/ebps), and induction of mitochondrial biogenesis via p38 mitogen-activated protein (map) kinase-(also known as mapk14) and pgc-1-dependent pathways

KDM3B (Lysine-specific demethylase 3B) increases the expression of UCP1 by transcriptional regulation.
  Evidence (PMID 19194461; Mus musculus, HIB-1B cell): We show that Jhdm2a expression is induced by beta-adrenergic stimulation, and that Jhdm2a directly regulates peroxisome proliferator-activated receptor alpha (Ppara) and Ucp1 expression.

PPARG (Peroxisome proliferator-activated receptor gamma) increases the expression of UCP1 by transcriptional regulation.
  Evidence (PMID 32991581; Mus musculus, C2C12 cell; brain): NFIA binds to and activates the brown-fat-specific enhancers even before differentiation and later facilitates the binding of PPARgamma NFIA has at least three functions on the transcriptional regulation of brown fat [2]. First, NFIA activates adipogenesis per se, through activating the transcription of Pparg, which encodes PPARgamma. Second, NFIA also activates the brown-fat-specific gene expression (such as Ucp1 and Ppargc1a) independent of the degree of adipocyte differentiation, through facilitating the binding of PPARgamma to the brown-fat-specific enhancers. Third, NFIA represses myogenesis through suppression of myogenic transcription factors such as Myod1 as well as Myog,

TRPV4 (Transient receptor potential cation channel subfamily V member 4) represses the expression of UCP1 by transcriptional regulation (indirect).
  Evidence (PMID 23021218; Mus musculus, adipocyte): TRPV4 negatively regulated the expression of PGC1α, UCP1, and cellular respiration. Additionally, it potently controlled the expression of multiple proinflammatory genes involved in the development of insulin resistance.